Pathway figure: Oncogenic mechanisms of HTLV-1 in adult T-cell leukemia/lymphoma
Paper: Viral oncogenesis in cancer: from mechanisms to therapeutics. Qing Xiao, et al. Signal Transduct Target Ther. 2025;10(NA). PMC12066790, F10
Possible Homo sapiens genes, matched automatically to the figure's text: CD4, HBZ, LAG3, RNASEH1, CARD11, SRF, ELK1, FBXW7, MYC, IRF4, RNF8, PCNA, HAX1, FOXP3, CCR4, TIGIT, STAT3, BIRC5

Caption: Oncogenic mechanisms of HTLV-1 in adult T-cell leukemia/lymphoma. a Progression of ATLL caused by HTLV-1. b HTLV-1 encoded proteins upregulate oncogenes and silence tumor suppressor genes via NF-κB-dependent and NF-κB-independent pathways, recruiting transcription factors to gene promoters. c The viral Tax protein increases genomic instability by promoting DNA damage and inhibiting DNA double-strand break repair. d HTLV-1 infection boosts cell proliferation through persistent activation of AKT/NF-κB and TGF-β/Smad pathways, and promotes YAP nuclear translocation. e HTLV-1 encoded proteins inhibit apoptosis by suppressing caspase signaling, activating the NF-κB pathway, and preventing FoxO3a nuclear translocation. f HTLV-1-infected host cells achieve immune escape by reducing Tax protein expression, generating Tax mutants, and suppressing Th1 cytokine production. g HTLV-1 mediates immune suppression by inducing inhibitory receptor expression on T cells and recruiting Treg cells. h HTLV-1 induces chronic inflammation by causing host cells to overproduce IL-10. i HTLV-1 infection enhances intracellular glycolysis, pyrimidine biosynthesis, and lipid synthesis. Fuchsia text: Components of HTLV-1; Black text: Components of host cell; Direct oncogenesis: b–e; Indirect oncogenesis: f–i. This figure was created with BioRender.com
